MNXR134019: reaction in the MetaNetX namespace

Reaction: N-Succinyl-L-isoleucine (MNXM164978) + H2O (WATER) = succinate (MNXM25) + L-isoleucine (MNXM728337)
Not balanced or not checked.
Compounds:
- N-Succinyl-L-isoleucine (MNXM164978; sabiorkM:24647), C10H15NO4, charge 0, SMILES CCC(C)[C@@H](C(=O)O)N1C(=O)CCC1=O
- H2O (WATER; mnx:WATER), H2O, charge 0, SMILES [H]O[H]
- succinate (MNXM25; chebi:30031), C4H4O4, charge -2, SMILES O=C([O-])CCC(=O)[O-]
- L-isoleucine (MNXM728337; chebi:58045), C6H13NO2, charge 0, SMILES CC[C@H](C)[C@H]([NH3+])C(=O)[O-]
EC numbers: 3.5.1

The same reaction in each source database:
- SABIO-RK 9809: H2O + N-Succinyl-L-isoleucine = L-Isoleucine + Succinate
